A KEGG ortholog group

The ortholog described above: O-antigen polymerase
KEGG ortholog K13008
Symbol: rfc, wbbH, wzyB
EC: 2.4.99.27

[Genes in model organisms]
* Escherichia coli K-12 MG1655: wbbH
